# PICK1
Organism: Homo sapiens
Identifier: Q9NRD5
Protein name: PRKCA-binding protein

Regulation collected from pathway and interaction resources:
1. PRKCA (Protein kinase C alpha type) acts on PICK1 [CA1, Cui2007, HPRD, PhosphoPoint, REACH, RLIMS-P, Sparser, Wang, iPTMnet; PMID 10340301, 11007882, 7844141, 9405395, 22129425]
2. EPHB2 (Ephrin type-B receptor 2) acts on PICK1 [HPRD, PhosphoPoint; PMID 10839360, 9883737]
3. ERBB2 (Receptor tyrosine-protein kinase erbB-2) acts on PICK1 [HPRD, PhosphoPoint; PMID 11278603]
4. GSK3B (Glycogen synthase kinase-3 beta) acts on PICK1 [PhosphoSite, iPTMnet; PMID 26472923]
5. PRKCG (Protein kinase C gamma type) acts on PICK1 [HPRD, PhosphoPoint, SPIKE; PMID 16713569]
6. RAB39B (Ras-related protein Rab-39B) activates PICK1 [SIGNOR; PMID 25784538]
7. UNC5A (Netrin receptor UNC5A) activates PICK1 [SIGNOR; PMID 16554470]
8. hsa-miR-3131 targets the mRNA of PICK1 [miRTarBase; PMID 36718590]
9. Phosphorylation at Ser342 by GSK3B [PhosphoSite]
10. Phosphorylation at Ser415 by GSK3B [PhosphoSite]
11. Binding partners, no direction known: APTX [HPRD, SPIKE; PMID 16713569]; ASIC2 [HINT, HPRD, SPIKE; PMID 11739374, 11802773, 16713569]; ATXN3 [HPRD, SPIKE; PMID 16713569]; ATXN7 [HPRD, SPIKE; PMID 16713569]; ATXN7L3 [HPRD, SPIKE; PMID 16713569, 17145710]; CACNA1C [HINT, IntAct; PMID 37207277, 21653829]; CIC [HPRD, SPIKE; PMID 16713569]; COIL [HPRD, SPIKE; PMID 16713569]; EFNB1 [HINT, HPRD; PMID 33961781, 9883737]; F11R [HINT, HPRD; PMID 15811349, 33961781]; FXN [HPRD, SPIKE; PMID 16713569]; GFI1 [HPRD, SPIKE; PMID 16713569]; GFI1B [HPRD, SPIKE; PMID 16713569]; GPATCH2 [HuRI, IntAct; PMID 32296183]; GPR37 [LMPID, Lit-BM-17; PMID 24749734]; GRIA1 [CA1, Cui2007, HPRD, Wang; PMID 10340301, 11891216]; GRIA3 [HINT, HPRD, Lit-BM-17; PMID 10027300, 11891216]; GRIA4 [HPRD, Lit-BM-17; PMID 10027300, 11891216]; GRIK1 [CA1, Cui2007, HINT, HPRD, Lit-BM-17, Wang; PMID 11891216, 12597860, 35914814]; GRIK2 [BioGRID, HPRD, Lit-BM-17; PMID 18692513, 12597860]; GRM3 [HPRD, Lit-BM-17; PMID 11891216]; JAM3 [HINT, HPRD; PMID 15811349, 33961781]; NECTIN2 [HINT, HPRD; PMID 15811349, 33961781]; PICK1 [HINT, HPRD, HuRI; PMID 11802773, 16055064, 29280296, 30194389, 9405395]; PRLHR [HPRD, SPIKE; PMID 11641419]; SACS [HPRD, SPIKE; PMID 16713569]; UBQLN4 [HPRD, SPIKE; PMID 16713569]; USP7 [HPRD, SPIKE; PMID 16713569]

Intercellular roles and location: intracellular
SIGNOR pathways: Axon guidance